# colneleate synthase
EC 4.2.1.121
Class: Lyases > Carbon-oxygen lyases > Hydro-lyases
Systematic name: (9S,10E,12Z)-9-hydroperoxyoctadeca-10,12-dienoate hydro-lyase
Also called: 9-divinyl ether synthase; 9-DES; CYP74D; CYP74D1; CYP74 cytochrome P-450; DES1; (8E)-9-[(1E,3E)-nona-1,3-dien-1-yloxy]non-8-enoate synthase

Reaction:
- (9S,10E,12Z)-9-hydroperoxyoctadeca-10,12-dienoate = (8E)-9-[(1E,3Z)-nona-1,3-dien-1-yloxy]non-8-enoate + H2O

Reactions in KEGG:
- 9(S)-HPOT <=> Colnelenic acid + H2O (R07867)
- 9(S)-HPODE <=> Colneleate + H2O (R09699)

Substrates:
- (9S,10E,12Z)-9-hydroperoxyoctadeca-10,12-dienoate

Products:
- (8E)-9-[(1E,3Z)-nona-1,3-dien-1-yloxy]non-8-enoate; H2O

Comment:
- A heme-thiolate protein (P-450) [2]. It catalyses the selective removal of pro-R hydrogen at C-8 in the biosynthesis of colneleic acid [4]. It forms also (8E)-9-[(1E,3Z,6Z)-nona-1,3,6-trien-1-yloxy]non-8-enoic acid (i.e. colnelenate) from (9S,10E,12Z,15Z)-9-hydroperoxy-10,12,15-octadecatrienoate. The corresponding 13-hydroperoxides are poor substrates [1,3]. The divinyl ethers colneleate and colnelenate have antimicrobial activity.

Orthologs:
- 9-divinyl ether synthase (CYP74D, DES, K17874)

History:
- EC 4.2.1.121 created 2011, modified 2014

References:
- Stumpe M et al. A pathogen-inducible divinyl ether synthase (CYP74D) from elicitor-treated potato suspension cells. FEBS Lett 507:371-6 (2001) PMID:11696374
- Itoh A and Howe GA. Molecular cloning of a divinyl ether synthase. Identification as a CYP74 cytochrome P-450. J Biol Chem 276:3620-7 (2001) PMID:11060314
- Fammartino A et al. Characterization of a divinyl ether biosynthetic pathway specifically associated  with pathogenesis in tobacco. Plant Physiol 143:378-88 (2007) PMID:17085514
- Hamberg M. Hidden stereospecificity in the biosynthesis of divinyl ether fatty acids. FEBS J 272:736-43 (2005) PMID:15670154
